Organism: Homo sapiens

Receptors in cell-cell communication lists:
- CFTR (Cystic fibrosis transmembrane conductance regulator): listed by MetaLinksDB; metabolite inhibition; score 967
- ESR1 (Estrogen receptor): listed by MetaLinksDB; metabolite binding; score 844
- ESR2 (Estrogen receptor beta): listed by MetaLinksDB; metabolite binding; score 795
- SLC4A4 (Electrogenic sodium bicarbonate cotransporter 1): listed by MetaLinksDB; metabolite activation; score 997
- SLC4A7 (Sodium bicarbonate cotransporter 3): listed by MetaLinksDB; metabolite activation; score 992
- SLC4A8 (Electroneutral sodium bicarbonate exchanger 1): listed by MetaLinksDB; metabolite activation; score 996

Ligand: Hydrogen carbonate